PTS-AG Superfamily (Transporter Classification Database)

Chang A.B., Lin R., Studley W.K., Tran C.V., Saier M.H. Jr. 2004. Phylogeny as a Guide to Structure and Function of Membrane Transport Proteins. Mol Membr Biol. 21(3):171-81.
4.A.5 - The PTS Galactitol (Gat) Family
4.A.7 - The PTS L-Ascorbate (L-Asc) Family